S100a1 (MGI:MGI:1338917)
GO-CAM causal activity model. Organism: Mus musculus.

Other statements:
- S100a1 (located in sarcoplasmic reticulum) [PMID 12804600]